RPAP3: innate immunity interactions
Curated in InnateDB. Organism: Homo sapiens.

- IKBKG interacts with RPAP3 (physical association). affinity chromatography technology, PMID 21184742; protein array, PMID 20098747
- Ubiquitination reaction involving RPAP3 and UBB (ubiquitination reaction). deubiquitinase assay, T cell, T-lymphocyte cell line, PMID 24816145